neurosporene biosynthesis

Organism: Arabidopsis thaliana
Source: AraCyc PMN 17

Reaction steps:
1. 2 geranylgeranyl pyrophosphate => prephytoene pyrophosphate + pyrophosphate (EC 2.5.1.32; 2.5.1.32-RXN)
   enzyme: prephytoene synthase, encoded by PSY (AT5G17230); evidence: PMID 8016277, 9351247, 12805607. Note: Phytoene synthase (PSY) catalyzes the committed step to carotenoids. The enzyme converts all-trans-geranyl-geranyl diphosphate, produced by the upstream methylerythritol phosphate pathway and geranylgeranyl pyrophosphate synthase, to 15-cis-phytoene. A cDNA encoding phytoene synthase (PSY) was isolated from Arabidopsis thaliana [PMID 8016277] based on the PSY1 cDNA of tomato. Phytoene synthase catalyzes the dimerization of two molecules of geranylgeranyl pyrophosphate to phytoene. The PSY gene was overexpressed in Arabidopsis seedlings resulting in a significant increase of one the phytoene successor intermediate β-carotene [PMID 12805607]. It has been demonstrated in phytochrome mutants of Arabidopsis thaliana that the expression of PSY is under the control of phytochrome [PMID 9351247].
2. prephytoene pyrophosphate => 15-cis-phytoene + pyrophosphate (EC 2.5.1.32; RXNARA-8002)
   enzyme: phytoene synthase, encoded by PSY (AT5G17230); evidence: PMID 8016277, 9351247, 12805607. Note: Phytoene synthase (PSY) catalyzes the committed step to carotenoids. The enzyme converts all-trans-geranyl-geranyl diphosphate, produced by the upstream methylerythritol phosphate pathway and geranylgeranyl pyrophosphate synthase, to 15-cis-phytoene. A cDNA encoding phytoene synthase (PSY) was isolated from Arabidopsis thaliana [PMID 8016277] based on the PSY1 cDNA of tomato. Phytoene synthase catalyzes the dimerization of two molecules of geranylgeranyl pyrophosphate to phytoene. The PSY gene was overexpressed in Arabidopsis seedlings resulting in a significant increase of one the phytoene successor intermediate β-carotene [PMID 12805607]. It has been demonstrated in phytochrome mutants of Arabidopsis thaliana that the expression of PSY is under the control of phytochrome [PMID 9351247].
3. 15-cis-phytoene + an oxidized electron acceptor => all-trans phytofluene + a reduced electron acceptor (EC 1.14.99.-; RXN-8023)
   no enzyme is linked to this step in the database
4. all-trans phytofluene + an oxidized electron acceptor => all-trans-ζ-carotene + a reduced electron acceptor (EC 1.14.99.-; RXN-8024)
   no enzyme is linked to this step in the database
5. all-trans-ζ-carotene + an oxidized electron acceptor => all-trans neurosporene + a reduced electron acceptor (EC 1.14.99.30; RXN-8022)
   enzyme: ζ-carotene desaturase, encoded by ZDS (AT3G04870.1)

Genes (3): PSY, ZDS, PDS3

Identifier: PWY-6287
Pathway class: C40 Carotenoid Biosynthesis
Linked pathways: all-trans neurosporene -> trans-lycopene biosynthesis II (oxygenic phototrophs and green sulfur bacteria); geranylgeranyl pyrophosphate -> geranylgeranyl pyrophosphate biosynthesis
References: PMID 15012246, 20582313

Summary:
Supporting evidence for this pathway in Arabidopsis thaliana col: Enzyme(s) that catalyzes one or more of the key reactions in this pathway were predicted in Arabidopsis thaliana col. Summary from MetaCyc: General Background Carotenoids are isoprenoid pigments in the yellow to red color range. They have conjugated double bond chains of varying length with varying substituents, which determines their light absorption spectrum. They are produced by photosynthetic organisms and some non-photosynthetic fungi and bacteria. Animals, including humans, cannot synthesize carotenoids, although they are an essential source of retinoids and vitamin A. Carotenoids have diverse functions that include participation in photosynthetic light-harvesting complexes, serving as antioxidants, virulence factors, and modulation of membrane function. In photosynthetic organisms carotenoids provide protection against photooxidative stress through energy-dissipation of excess light absorbed by the antenna pigments as well as light-harvest. The prominent lutein, as well as zeaxanthin, are involved in the reduction of cataract and macular degeneration; others are exploited as coloring agents in flowers and fruits to attract pollinators (and in industry as food colorant) and agents of seed dispersal. Carotenoids serve as precursors for the plant growth hormone abscisic acid and vitamin A (for a succinct review of the applications of carotenoids, see [PMID 15012246]). In addition, they may be cleaved to apocarotenoids, whose functions include serving as a cofactor for light-sensing proteins, acting as hormones, or acting as antifungals. Carotenoids have been the subject of metabolic pathway engineering studies because microbial carotenoid production is environmentally preferable to chemical synthesis. Over 700 carotenoids have been identified. The two main structural classes of carotenoids are the carotenes and the xanthophylls, which are composed of hydrocarbons and oxygenated hydrocarbons, respectively. Most carotenoids have a C40 chain length derived from the symmetric precursor 15-cis-phytoene (see pathway neurosporene biosynthesis). 15-cis-phytoene is derived from geranylgeranyl pyrophosphate, which is in turn derived from (2E,6E)-farnesyl pyrophosphate and isopentenyl pyrophosphate (see pathway geranylgeranyl pyrophosphate biosynthesis). Larger, C50 carotenoids also occur in nature and appear to be derived from the addition of two isoprene units to a C40 carotenoid. Biosynthetic intermediates and novel bacterial genes involved in C50 carotenoid biosynthesis have been identified and biosynthetic pathways postulated in only a few organisms (as in [PMID 11511870, 11432736, 17008032, 20802040, 25712483]). Smaller, C30 carotenoids have also been found in plants and microorganisms. In microorganisms they appear to be synthesized by a distinct C30 pathway, whereas in plants they appear to result from cleavage of C40 carotenoids. 4,4'-diaponeurosporene is a bacterial C30 carotenoid derived from (2E,6E)-farnesyl pyrophosphate. It is an intermediate in the biosynthesis of the secondary metabolite staphyloxanthin in Staphylococcus aureus (see pathway staphyloxanthin biosynthesis). 4,4'-diaponeurosporene has also been identified in a few other bacteria [PMID 20303609, 9297464]. Genes encoding the enzymes of carotenoid biosynthesis have been cloned from many plants, cyanobacteria and other microorganisms ([PMID 20582313, 11511870, 18535920, 17257797, 17912511, 12730708]. Extensive comparative genomics analysis of microbial carotenoid biosynthetic proteins has shown new phylogenetic and evolutionary patterns of these pigments that had not been found in previous, more limited, analyses [PMID 20582313]. About This Pathway The first committed step of carotenoid biosynthesis is that of the formation of 15-cis-phytoene from geranylgeranyl pyrophosphate. This conversion is in fact a two-step reaction catalyzed by the enzyme phytoene synthase. Phytoene is then isomerized to all-trans-phytoene and undergoes a series of desaturation reactions. The number of these reactions depends on the species and the enzyme. Some enzyme stop after two steps, some catalyze three steps, and some continue with a fourth step, resulting in the formation of all-trans-lycopene (see trans-lycopene biosynthesis I). This pathway represents organisms that convert all-trans-phytoene to all-trans neurosporene, such as the purple non-sulfur bacteria Rhodobacter capsulatus and Cereibacter sphaeroides that produce spheroidene (see spheroidene and spheroidenone biosynthesis). This conversion proceeds via the intermediates all-trans phytofluene and all-trans-ζ-carotene. The desaturation steps use all-trans compounds.
